Pathway figure: Dissecting novel mechanisms of hepatitis B virus related hepatocellular carcinoma using meta-analysis of public data
Paper: Dissecting novel mechanisms of hepatitis B virus related hepatocellular carcinoma using meta-analysis of public data. Jihad Aljabban, et al. World J Gastrointest Oncol. 2022 Sep 15;14(9):1856-1873. PMC9516659, F4
Automatic matches of the figure's words to Homo sapiens gene names (unchecked): IGFBP3, THBD, THRSP, LEPR, GSTA3, SCD, CFD, ID1

Caption: Ingenuity pathway analysis of homeobox A10 activity in hepatitis B-related hepatocellular carcinoma. Homeobox A10 signaling has potential implications on tumor suppression, liver metabolism, and other disease-related activity. Genes and location are shown above. Legend illustrates relationship between genes and gene classification. COL15A1: Collagen alpha-1(XV) chain; IGFBP3: Insulin-like growth factor binding protein 3; DKK1: Dickkopf-related protein 1; CFD: Complement factor D; LEPR: Leptin receptor; BCHE: Butyrylcholinesterase; THBD: Thrombomodulin; SFRP4: Secreted frizzled-related protein 4; ALPL: Alkaline phosphatase; CYP2E1: Cytochrome P450 2E1; TDO2: Tryptophan 2,3-dioxygenase; NDRG2: N-myc downstream-regulated gene family member 2; GSTA3: Glutathione S-transferase A3; PHGDH: Phosphoglycerate dehydrogenase; XDH: Xanthine dehydrogenase; INMT: Indolethylamine N-methyltransferase; SCD: Stearoyl-CoA desaturase; HBG1: Hemoglobin subunit gamma 1; ADH4: Alcohol dehydrogenase 4; HOXA10: Homeobox A10; THRSP: Thyroid hormone-inducible hepatic protein. Citation: Figures produced from IPA are available under an open-access CC-BY 4.0 license for purposes of publication. The authors have obtained the permission for figure using from the QIAGEN Digital Insights (Supplementary material).
